Labetalol Action Pathway
Source: PathBank, through Pathway Commons. Organism: Homo sapiens.
These relations were computed from reaction records, so a cited paper may support only one of the underlying steps.

Binary relations derived from the pathway's reactions:
- Each of ABCC8, ABCC9, KCNA5, KCND3, KCNE1, KCNE2, KCNH2, KCNIP2, KCNJ11, KCNJ2, KCNJ3, KCNJ4, KCNJ5, KCNJ8, KCNK1, KCNQ1 catalyses a step that precedes the step catalysed by ATP1A1, ATP1A2, ATP1A3, ATP1A4, ATP1B1, ATP1B2, ATP1B3, FXYD2 [PMID 2430951, 2477373, 2559024, 2838329, 8798450, 8918259 and 64 more]; HCN4.
- Each of ALG10B, SNTA1, SNTB1, SNTB2 catalyses a step that precedes the step catalysed by ATP1A1, ATP1A2, ATP1A3, ATP1A4, ATP1B1, ATP1B2, ATP1B3, FXYD2, HCN4.
- Each of ATP1A1, ATP1A2, ATP1A3, ATP1A4, ATP1B1, ATP1B2, ATP1B3, FXYD2 catalyses a step that precedes the step catalysed by ABCC8, ABCC9, KCNA5, KCND3, KCNE1, KCNE2, KCNH2, KCNIP2, KCNJ11, KCNJ2, KCNJ3, KCNJ4, KCNJ5, KCNJ8, KCNK1, KCNQ1 [PMID 2430951, 2477373, 2559024, 2838329, 8798450, 8918259 and 64 more]; ALG10B, SNTA1, SNTB1, SNTB2; DLG1, SCN5A, SCNN1A, SCNN1B, SCNN1D, SCNN1G [PMID 1309946, 1325650, 2430951, 2477373, 2559024, 2838329 and 51 more]; SLC8A1 [PMID 1374913, 2430951, 2477373, 2559024, 2838329, 8021246 and 12 more].
- Each of CACNA1C, CACNA2D2, CACNB1, TRPV5 catalyses a step that precedes the step catalysed by RYR2; SLC8A1 [PMID 1309948, 1374913, 2457808, 2844759, 5961668, 6218823 and 54 more].
- Each of CACNA1G, CACNA1H catalyses a step that precedes the step catalysed by RYR2, SLC8A1.
- Each of DLG1, SCN5A, SCNN1A, SCNN1B, SCNN1D, SCNN1G catalyses a step that precedes the step catalysed by ATP1A1, ATP1A2, ATP1A3, ATP1A4, ATP1B1, ATP1B2, ATP1B3, FXYD2 [PMID 1309946, 1325650, 2430951, 2477373, 2559024, 2838329 and 51 more]; HCN4.
- HCN4 catalyses a step that precedes the step catalysed by ABCC8, ALG10B, DLG1, KCNA5, KCND3, KCNE1, KCNE2, KCNH2, KCNIP2, KCNJ2, KCNJ3, KCNJ4, KCNJ5, KCNJ8, KCNK1, KCNQ1, SCN5A, SCNN1A, SCNN1B, SCNN1D, SCNN1G, SLC8A1, SNTA1, SNTB1, SNTB2; ABCC9, KCNJ11 [PMID 9023774, 9230439, 9452476, 9831708, 10025409, 10219239 and 55 more].
- SLC8A1 catalyses a step that precedes the step catalysed by ATP1A1, ATP1A2, ATP1A3, ATP1A4, ATP1B1, ATP1B2, ATP1B3, FXYD2 [PMID 1374913, 2430951, 2477373, 2559024, 2838329, 8021246 and 12 more]; CACNA1C, CACNA2D2, CACNB1, TRPV5 [PMID 1309948, 1374913, 2457808, 2844759, 5961668, 6218823 and 54 more]; CACNA1G, CACNA1H, HCN4.
- Each of ABCC8, ABCC9, KCNA5, KCND3, KCNE1, KCNE2, KCNH2, KCNIP2, KCNJ11, KCNJ2, KCNJ3, KCNJ4, KCNJ5, KCNJ8, KCNK1, KCNQ1 controls transport of the chemical potassium(1+) [PMID 9023774, 9230439, 9452476, 9831708, 10025409, 10219239 and 51 more].
- Each of ALG10B, DLG1 controls transport of the chemical potassium(1+).
- Each of ATP1A1, ATP1A2, ATP1A3, ATP1A4, ATP1B1, ATP1B2, ATP1B3 controls transport of the chemical sodium(1+) [PMID 2430951, 2477373, 2559024, 2838329, 8798450, 8918259 and 7 more]; potassium(1+) [PMID 2430951, 2477373, 2559024, 2838329, 8798450, 8833915 and 10 more].
- Each of CACNA1C, CACNA2D2 controls transport of the chemical calcium(2+) [PMID 1309948, 2457808, 2844759, 5961668, 6218823, 7641683 and 63 more].
- Each of CACNA1G, CACNA1H controls transport of the chemical calcium(2+).
- Each of CACNB1, TRPV5 controls transport of the chemical calcium(2+) [PMID 1309948, 2457808, 2844759, 5961668, 6218823, 8107964 and 49 more].
- FXYD2 controls transport of the chemical potassium(1+), sodium(1+) [PMID 2430951, 2477373, 2559024, 2838329, 8798450, 8918259 and 7 more].
- HCN4 controls transport of the chemical sodium(1+); potassium(1+) [PMID 9023774, 9230439, 9452476, 9831708, 10025409, 10219239 and 51 more].
- RYR2 controls transport of the chemical calcium(2+) [PMID 2298749, 2321095, 2536303, 7588753, 8809036, 9395096 and 10 more].
- Each of SCN5A, SCNN1A, SCNN1B, SCNN1D, SCNN1G controls transport of the chemical sodium(1+) [PMID 1309946, 1325650, 7720699, 8626462, 8987816, 9037075 and 38 more].
- SLC8A1 controls transport of the chemical calcium(2+), sodium(1+) [PMID 1374913, 8021246, 12406570, 20298697, 26421717].
- Each of SNTA1, SNTB1, SNTB2 controls transport of the chemical sodium(1+).
- Found in complexes with one another: ATP1A1, ATP1A2, ATP1A3, ATP1A4, ATP1B1, ATP1B2, ATP1B3, FXYD2 [PMID 14681455, 18075585, 19542013, 21228272, 25772291, 35803952 and 1 more].
- Found in complexes with one another: ABCC8, ABCC9, KCNJ11, KCNJ8 [PMID 9182806, 9382894, 9488482, 9831708, 10194514, 14681455 and 6 more].
- Found in complexes with one another: SCN5A, SNTA1, SNTB1, SNTB2 [PMID 14681455, 19899002, 29068540].
- Found in complexes with one another: ALG10B, KCNE2, KCNH2 [PMID 10219239, 14681455].
- Found in complexes with one another: CACNA1C, CACNA2D2, CACNB1.
- Found in complexes with one another: CACNA1G, CACNA1H.
- Found in complexes with one another: DLG1, KCNA5.
- Found in complexes with one another: KCND3, KCNIP2.
- Found in complexes with one another: KCNE1, KCNQ1 [PMID 12623297, 14681455, 20974964, 25037568].
- Found in complexes with one another: KCNJ2, KCNJ4.
- Found in complexes with one another: KCNJ3, KCNJ5 [PMID 9478984, 9765280, 14681455].
- Found in complexes with one another: TPM1, TPM2.

Genes (45): ABCC8, ABCC9, ALG10B, ATP1A1, ATP1A2, ATP1A3, ATP1A4, ATP1B1, ATP1B2, ATP1B3, CACNA1C, CACNA1G, CACNA1H, CACNA2D2, CACNB1, DLG1, FXYD2, HCN4, KCNA5, KCND3, KCNE1, KCNE2, KCNH2, KCNIP2, KCNJ11, KCNJ2, KCNJ3, KCNJ4, KCNJ5, KCNJ8, KCNK1, KCNQ1, RYR2, SCN5A, SCNN1A, SCNN1B, SCNN1D, SCNN1G, SLC8A1, SNTA1, SNTB1, SNTB2, TPM1, TPM2, TRPV5
Small molecules (3): calcium(2+); potassium(1+); sodium(1+)